SNORD65 (Homo sapiens): relations recorded in Comparative Toxicogenomics Database

SNORD65 is affected by bisphenol A [PMID 30903817]; versicolorin A [PMID 32106047].